Data on one enzyme class from the literature (BRENDA) (part 1 of 3)
Reaction: cyclic di-3',5'-guanylate + H2O = 5'-phosphoguanylyl(3'->5')guanosine
Reaction and mechanism in Pseudomonas aeruginosa: cyclic di-3',5'-guanylate + H2O = 5'-phosphoguanylyl(3'->5')guanosine (hydrolysis of cyclic di-GMP by a general base-catalyzed mechanism with the assistance of a Mg2+ ion, the essential residue E352 functions as a general base catalyst assisting the deprotonation of Mg2+-coordinated water to generate the nucleophilic hydroxide ion, reaction mechanism, residue positioning, and substrate binding, overview) [Rao 2008]
Natural substrates and products in Pseudomonas aeruginosa: cyclic di-3',5'-guanylate + H2O -> 5'-phosphoguanylyl(3'-5')guanosine (RocR, an EAL domain protein that regulates the expression of virulence genes and biofilm formation in Pseudomonas aeruginosa PAO1, catalyzes the hydrolysis of cyclic di-GMP by using a general base-catalyzed mechanism with the assistance of Mg2+ ion) [Rao 2008]; cyclic di-3',5'-guanylate + H2O -> 5'-phosphoguanylyl(3'-5')guanosine (degradation) [Gotoh 2008]; Arr is required for induction of biofilms under DNA replication stress by a mechanism of stimulated adhesion of planktonic filaments having impaired DNA replication, the induction is suppressed by either inhibition or mutation of the c-di-GMP phosphodiesterase, overview [Gotoh 2008]; cyclic di-3',5'-guanylate + H2O -> 5'-phosphoguanylyl(3'-5')guanosine [An 2010]
Substrates and products in Pseudomonas aeruginosa: purified enzyme shows phosphodiesterase activity, but no diguanylate cyclase activity [Kuchma 2007]; cyclic di-3',5'-guanylate + H2O enzyme has no diguanylate cyclase activity; products: 5'-phosphoguanylyl(3'-5')guanosine [Kazmierczak 2006]; cyclic di-3',5'-guanylate + H2O -> 5'-phosphoguanylyl(3'->5')guanosine [Rao 2008]; cyclic-di-GMP + H2O -> 5'-pGpG [Rao 2008]; no hydrolysis of cyclic AMP and cyclic GMP [Rao 2008]; cyclic di-3',5'-guanylate + H2O -> 5'-phosphoguanylyl(3'-5')guanosine [Gotoh 2008, Rao 2009]; 5'-phosphoguanylyl(3'->5')guanosine + H2O -> GMP + guanosine (the isozyme hydrolyses c-di-GMP in a two-step reaction via the linear intermediate 5'-phosphoguanylyl(3'->5')guanosine, it produces GMP in vitro at a low rate, reaction of EC 3.1.4.1) [Stelitano 2013]; cyclic di-3',5'-guanylate + H2O -> 5'-phosphoguanylyl(3'->5')guanosine (the isozyme hydrolyses c-di-GMP in a two-step reaction via the linear intermediate 5'-phosphoguanylyl(3'->5')guanosine, it produces GMP in vitro at a low rate) [Stelitano 2013]
Metals and ions in Pseudomonas aeruginosa: Mg2+ (Mn2+ ion can replace Mg2+ ion in catalysis) [Rao 2008]; Mg2+ (required, binding and kinetics, overview) [Rao 2008]; Mn2+ (Mn2+ ion can replace Mg2+ ion in catalysis) [Rao 2008]; Mg2+ (required) [An 2010]; Mg2+ (activates) [Stelitano 2013]; Mn2+ (activates) [Stelitano 2013]
Activators (+) in Pseudomonas aeruginosa: GTP binds to the GGDEF domain which in turn activates the EAL domain [Kazmierczak 2006]
Inhibitors (-) in Pseudomonas aeruginosa: Ca2+ (Ca2+ ions inhibit the phosphodiesterase activity) [Rao 2008]; Zn2+ (Zn2+ ions inhibit the phosphodiesterase activity) [Rao 2008]; GTP (inhibition of the phosphodiesterase, reduction of tobramycin biofilm stimulation, and suppression of biofilm response, overview) [Gotoh 2008]; inhibition of the enzyme leads to suppression of induction of biofilm formation [Gotoh 2008]; Nalidixic acid (reduction of tobramycin biofilm stimulation and suppression of biofilm response, overview) [Gotoh 2008]; N-(4-hydroxyphenyl)-4-(3-oxo-1,2-benzothiazol-2(3H)-yl)butanamide (compound inhibits Pseudomonas. aeruginosa (PAO1) swarming but not swimming or biofilm formation, it does not inhibit other Pseudomonas aeruginosa phosphodiesterases, such as DipA, PvrR and PA4108) [Zheng 2016]
KM in Pseudomonas aeruginosa: steady-state kinetics of wild-type and mutant RocRs, overview [Rao 2008]; 0.0003 mM for cyclic-di-GMP (mutant enzyme E268Q, in 100 mM Tris buffer (pH 8.0) with 20 mM KCl and 25 mM MgCl2) [Rao 2008]; 0.0003 mM for cyclic di-3',5'-guanylate (pH 8.0, 23°C, recombinant mutant E268Q) [Rao 2008]; 0.0013 mM for cyclic-di-GMP (mutant enzyme Q372A, in 100 mM Tris buffer (pH 8.0) with 20 mM KCl and 25 mM MgCl2) [Rao 2008]; 0.0013 mM for cyclic di-3',5'-guanylate (pH 8.0, 23°C, recombinant mutant Q372A) [Rao 2008]; 0.0022 mM for cyclic-di-GMP (mutant enzyme E352D, in 100 mM Tris buffer (pH 8.0) with 20 mM KCl and 25 mM MgCl2) [Rao 2008]; 0.0022 mM for cyclic-di-GMP (mutant enzyme T267A, in 100 mM Tris buffer (pH 8.0) with 20 mM KCl and 25 mM MgCl2) [Rao 2008]; 0.0022 mM for cyclic di-3',5'-guanylate (pH 8.0, 23°C, recombinant mutants E352D and T267A) [Rao 2008]; 0.0026 mM for cyclic-di-GMP (mutant enzyme E355A, in 100 mM Tris buffer (pH 8.0) with 20 mM KCl and 25 mM MgCl2) [Rao 2008]; 0.0026 mM for cyclic di-3',5'-guanylate (pH 8.0, 23°C, recombinant mutant E355A) [Rao 2008]; 0.0032 mM for cyclic di-3',5'-guanylate (pH 8.0, 23°C, recombinant wild-type RocR) [Rao 2008]; 0.0032 mM for cyclic-di-GMP (wild type enzyme, in 100 mM Tris buffer (pH 8.0) with 20 mM KCl and 25 mM MgCl2) [Rao 2008]; 0.0038 mM for cyclic-di-GMP (mutant enzyme E352Q, in 100 mM Tris buffer (pH 8.0) with 20 mM KCl and 25 mM MgCl2) [Rao 2008]; 0.0038 mM for cyclic di-3',5'-guanylate (pH 8.0, 23°C, recombinant mutant E352Q) [Rao 2008]; 0.0059 mM for cyclic-di-GMP (mutant enzyme D318A, in 100 mM Tris buffer (pH 8.0) with 20 mM KCl and 25 mM MgCl2) [Rao 2008]; 0.0059 mM for cyclic di-3',5'-guanylate (pH 8.0, 23°C, recombinant mutant D318A) [Rao 2008]; 0.0063 mM for cyclic-di-GMP (mutant enzyme Q161A, in 100 mM Tris buffer (pH 8.0) with 20 mM KCl and 25 mM MgCl2) [Rao 2008]; 0.0063 mM for cyclic di-3',5'-guanylate (pH 8.0, 23°C, recombinant mutant Q161A) [Rao 2008]; 0.008 mM for cyclic-di-GMP (mutant enzyme R179A, in 100 mM Tris buffer (pH 8.0) with 20 mM KCl and 25 mM MgCl2) [Rao 2008]; 0.008 mM for cyclic di-3',5'-guanylate (pH 8.0, 23°C, recombinant mutant R179A) [Rao 2008]; 0.0086 mM for cyclic-di-GMP (mutant enzyme D296A, in 100 mM Tris buffer (pH 8.0) with 20 mM KCl and 25 mM MgCl2) [Rao 2008]; 0.0086 mM for cyclic di-3',5'-guanylate (pH 8.0, 23°C, recombinant mutant D296A) [Rao 2008]; 0.0002 mM for cyclic di-3',5'-guanylate (mutant RocR enzyme D56N, in 100 mM Tris buffer (pH 8.0) (23°C), 20 mM KCl, and 25 mM MgCl2) [Rao 2009]
KM in Pseudomonas aeruginosa: 0.0003 mM for cyclic di-3',5'-guanylate (mutant RocR enzyme E268Q, in 100 mM Tris buffer (pH 8.0) (23°C), 20 mM KCl, and 25 mM MgCl2) [Rao 2009]; 0.0007 mM for cyclic di-3',5'-guanylate (mutant RocR enzyme F297A, in 100 mM Tris buffer (pH 8.0) (23°C), 20 mM KCl, and 25 mM MgCl2) [Rao 2009]; 0.0032 mM for cyclic di-3',5'-guanylate (wild type RocR enzyme, in 100 mM Tris buffer (pH 8.0) (23°C), 20 mM KCl, and 25 mM MgCl2) [Rao 2009]; 0.0052 mM for cyclic di-3',5'-guanylate (wild type PA2567 enzyme, in 100 mM Tris buffer (pH 8.0) (23°C), 50 mM KCl, and 10 mM MgCl2) [Rao 2009]; 0.0055 mM for cyclic di-3',5'-guanylate (mutant RocR enzyme S302A, in 100 mM Tris buffer (pH 8.0) (23°C), 20 mM KCl, and 25 mM MgCl2) [Rao 2009]; 0.0086 mM for cyclic di-3',5'-guanylate (mutant RocR enzyme D296A, in 100 mM Tris buffer (pH 8.0) (23°C), 20 mM KCl, and 25 mM MgCl2) [Rao 2009]; 0.0094 mM for cyclic di-3',5'-guanylate (mutant RocR enzyme D56N/D296A, in 100 mM Tris buffer (pH 8.0) (23°C), 20 mM KCl, and 25 mM MgCl2) [Rao 2009]; 0.013 mM for cyclic di-3',5'-guanylate (mutant PA2567 enzyme E464A, in 100 mM Tris buffer (pH 8.0) (23°C), 50 mM KCl, and 10 mM MgCl2) [Rao 2009]; 0.0068 mM for cyclic di-3',5'-guanylate (pH 8.0, 30°C, recombinant mutant enzyme E314A) [Stelitano 2013]; 0.017 mM for 5'-phosphoguanylyl(3'->5')guanosine (pH 8.0, 30°C, recombinant wild-type enzyme) [Stelitano 2013]; 0.02 mM for cyclic di-3',5'-guanylate (pH 8.0, 30°C, recombinant enzyme) [Stelitano 2013]; 0.027 mM for 5'-phosphoguanylyl(3'->5')guanosine (pH 8.0, 30°C, recombinant wild-type enzyme) [Stelitano 2013]; 0.03 mM for 5'-phosphoguanylyl(3'->5')guanosine (pH 8.0, 30°C, recombinant enzyme) [Stelitano 2013]; 0.119 mM for cyclic di-3',5'-guanylate (pH 8.0, 30°C, recombinant wild-type enzyme) [Stelitano 2013]
kcat in Pseudomonas aeruginosa: 0.000011 s-1 for cyclic-di-GMP (mutant enzyme E352Q, in 100 mM Tris buffer (pH 8.0) with 20 mM KCl and 25 mM MgCl2) [Rao 2008]; 0.000011 s-1 for cyclic di-3',5'-guanylate (pH 8.0, 23°C, recombinant mutant E352Q) [Rao 2008]; 0.000022 s-1 for cyclic-di-GMP (mutant enzyme E352D, in 100 mM Tris buffer (pH 8.0) with 20 mM KCl and 25 mM MgCl2) [Rao 2008]; 0.000022 s-1 for cyclic di-3',5'-guanylate (pH 8.0, 23°C, recombinant mutant E352D) [Rao 2008]; 0.0015 s-1 for cyclic-di-GMP (mutant enzyme E268Q, in 100 mM Tris buffer (pH 8.0) with 20 mM KCl and 25 mM MgCl2) [Rao 2008]; 0.0015 s-1 for cyclic di-3',5'-guanylate (pH 8.0, 23°C, recombinant mutant E268Q) [Rao 2008]; 0.021 s-1 for cyclic-di-GMP (mutant enzyme D296A, in 100 mM Tris buffer (pH 8.0) with 20 mM KCl and 25 mM MgCl2) [Rao 2008]; 0.021 s-1 for cyclic di-3',5'-guanylate (pH 8.0, 23°C, recombinant mutant D296A) [Rao 2008]; 0.023 s-1 for cyclic-di-GMP (mutant enzyme R179A, in 100 mM Tris buffer (pH 8.0) with 20 mM KCl and 25 mM MgCl2) [Rao 2008]; 0.023 s-1 for cyclic di-3',5'-guanylate (pH 8.0, 23°C, recombinant mutant R179A) [Rao 2008]; 0.049 s-1 for cyclic-di-GMP (mutant enzyme T267A, in 100 mM Tris buffer (pH 8.0) with 20 mM KCl and 25 mM MgCl2) [Rao 2008]; 0.049 s-1 for cyclic di-3',5'-guanylate (pH 8.0, 23°C, recombinant mutant T267A) [Rao 2008]; 0.08 s-1 for cyclic-di-GMP (mutant enzyme D318A, in 100 mM Tris buffer (pH 8.0) with 20 mM KCl and 25 mM MgCl2) [Rao 2008]; 0.08 s-1 for cyclic-di-GMP (mutant enzyme Q372A, in 100 mM Tris buffer (pH 8.0) with 20 mM KCl and 25 mM MgCl2) [Rao 2008]; 0.08 s-1 for cyclic di-3',5'-guanylate (pH 8.0, 23°C, recombinant mutants Q372A and D318A) [Rao 2008]; 0.13 s-1 for cyclic-di-GMP (mutant enzyme Q161A, in 100 mM Tris buffer (pH 8.0) with 20 mM KCl and 25 mM MgCl2) [Rao 2008]; 0.13 s-1 for cyclic di-3',5'-guanylate (pH 8.0, 23°C, recombinant mutant Q161A) [Rao 2008]; 0.51 s-1 for cyclic-di-GMP (mutant enzyme E355A, in 100 mM Tris buffer (pH 8.0) with 20 mM KCl and 25 mM MgCl2) [Rao 2008]; 0.51 s-1 for cyclic di-3',5'-guanylate (pH 8.0, 23°C, recombinant mutant E355A) [Rao 2008]; 0.67 s-1 for cyclic di-3',5'-guanylate (pH 8.0, 23°C, recombinant wild-type RocR) [Rao 2008]; 0.67 s-1 for cyclic-di-GMP (wild type enzyme, in 100 mM Tris buffer (pH 8.0) with 20 mM KCl and 25 mM MgCl2) [Rao 2008]; 0.0015 s-1 for cyclic di-3',5'-guanylate (mutant RocR enzyme E268Q, in 100 mM Tris buffer (pH 8.0) (23°C), 20 mM KCl, and 25 mM MgCl2) [Rao 2009]; 0.012 s-1 for cyclic di-3',5'-guanylate (mutant RocR enzyme D56N/D296A, in 100 mM Tris buffer (pH 8.0) (23°C), 20 mM KCl, and 25 mM MgCl2) [Rao 2009]
kcat in Pseudomonas aeruginosa: 0.02 s-1 for cyclic di-3',5'-guanylate (mutant RocR enzyme F297A, in 100 mM Tris buffer (pH 8.0) (23°C), 20 mM KCl, and 25 mM MgCl2) [Rao 2009]; 0.021 s-1 for cyclic di-3',5'-guanylate (mutant RocR enzyme D296A, in 100 mM Tris buffer (pH 8.0) (23°C), 20 mM KCl, and 25 mM MgCl2) [Rao 2009]; 0.13 s-1 for cyclic di-3',5'-guanylate (mutant RocR enzyme D56N, in 100 mM Tris buffer (pH 8.0) (23°C), 20 mM KCl, and 25 mM MgCl2) [Rao 2009]; 0.14 s-1 for cyclic di-3',5'-guanylate (mutant RocR enzyme S302A, in 100 mM Tris buffer (pH 8.0) (23°C), 20 mM KCl, and 25 mM MgCl2) [Rao 2009]; 0.39 s-1 for cyclic di-3',5'-guanylate (wild type PA2567 enzyme, in 100 mM Tris buffer (pH 8.0) (23°C), 50 mM KCl, and 10 mM MgCl2) [Rao 2009]; 0.67 s-1 for cyclic di-3',5'-guanylate (wild type RocR enzyme, in 100 mM Tris buffer (pH 8.0) (23°C), 20 mM KCl, and 25 mM MgCl2) [Rao 2009]; 1.1 s-1 for cyclic di-3',5'-guanylate (mutant PA2567 enzyme E464A, in 100 mM Tris buffer (pH 8.0) (23°C), 50 mM KCl, and 10 mM MgCl2) [Rao 2009]; 0.00012 s-1 for 5'-phosphoguanylyl(3'->5')guanosine (pH 8.0, 30°C, recombinant enzyme) [Stelitano 2013]; 0.00015 s-1 for cyclic di-3',5'-guanylate (pH 8.0, 30°C, recombinant enzyme) [Stelitano 2013]; 0.0002 s-1 for cyclic di-3',5'-guanylate (pH 8.0, 30°C, recombinant wild-type enzyme) [Stelitano 2013]; 0.0002 s-1 for 5'-phosphoguanylyl(3'->5')guanosine (pH 8.0, 30°C, recombinant wild-type enzyme) [Stelitano 2013]; 0.0006 s-1 for cyclic di-3',5'-guanylate (pH 8.0, 30°C, recombinant mutant enzyme E314A) [Stelitano 2013]; 0.00077 s-1 for 5'-phosphoguanylyl(3'->5')guanosine (pH 8.0, 30°C, recombinant wild-type enzyme) [Stelitano 2013]
kcat/KM in Pseudomonas aeruginosa: 2.1 mM-1 s-1 for cyclic di-3',5'-guanylate (mutant RocR enzyme D56N/D296A, in 100 mM Tris buffer (pH 8.0) (23°C), 20 mM KCl, and 25 mM MgCl2) [Rao 2009]; 2.7 mM-1 s-1 for cyclic di-3',5'-guanylate (mutant RocR enzyme D296A, in 100 mM Tris buffer (pH 8.0) (23°C), 20 mM KCl, and 25 mM MgCl2) [Rao 2009]; 4.8 mM-1 s-1 for cyclic di-3',5'-guanylate (mutant RocR enzyme E268Q, in 100 mM Tris buffer (pH 8.0) (23°C), 20 mM KCl, and 25 mM MgCl2) [Rao 2009]; 25 mM-1 s-1 for cyclic di-3',5'-guanylate (mutant RocR enzyme S302A, in 100 mM Tris buffer (pH 8.0) (23°C), 20 mM KCl, and 25 mM MgCl2) [Rao 2009]; 28 mM-1 s-1 for cyclic di-3',5'-guanylate (mutant RocR enzyme F297A, in 100 mM Tris buffer (pH 8.0) (23°C), 20 mM KCl, and 25 mM MgCl2) [Rao 2009]; 75 mM-1 s-1 for cyclic di-3',5'-guanylate (wild type PA2567 enzyme, in 100 mM Tris buffer (pH 8.0) (23°C), 50 mM KCl, and 10 mM MgCl2) [Rao 2009]; 84 mM-1 s-1 for cyclic di-3',5'-guanylate (mutant PA2567 enzyme E464A, in 100 mM Tris buffer (pH 8.0) (23°C), 50 mM KCl, and 10 mM MgCl2) [Rao 2009]; 210 mM-1 s-1 for cyclic di-3',5'-guanylate (wild type RocR enzyme, in 100 mM Tris buffer (pH 8.0) (23°C), 20 mM KCl, and 25 mM MgCl2) [Rao 2009]; 650 mM-1 s-1 for cyclic di-3',5'-guanylate (mutant RocR enzyme D56N, in 100 mM Tris buffer (pH 8.0) (23°C), 20 mM KCl, and 25 mM MgCl2) [Rao 2009]
Function in Pseudomonas aeruginosa: malfunction (mutation of rbdA, which encodes a fusion protein consisting of PAS-PAC-GGDEF-EAL multidomains, results in decreased biofilm dispersal) [An 2010]; mutation of PA0861 encoding a multidomain regulatory protein implicated in cyclic di-GMP metabolism resulted in a hyperbiofilm phenotype [An 2010]; physiological function (RbdA is involved in positive regulation of bacterial motility and production of rhamnolipids, which are associated with biofilm dispersal, and in negative regulation of production of exopolysaccharides, which are required for biofilm formation. The cyclic di-GMP-degrading regulatory protein RbdA promotes biofilm dispersal through its two-pronged effects on biofilm development, i.e., downregulating biofilm formation and upregulating production of the factors associated with biofilm dispersal.. RbdA contains a highly conserved GGDEF domain and EAL domain, which are involved in the synthesis and degradation of cyclic di-GMP, respectively. The full-length RbdA protein only displays phosphodiesterase activity, causing cyclic di-GMP degradation) [An 2010]; malfunction (inability of the recombinant Escherichia coli-expressed protein to bind c-di-GMP with high affinity might be due to the nonphosphorylated REC domain which traps the protein in an inactive state, which hampers c-di-GMP binding. Phosphorylation of the REC domain may trigger the conformational change necessary to unmask the active site, thus allowing PA4781 to bind c-di-GMP and enter a catalytic cycle) [Stelitano 2013]; the enzyme contains a HD-GYP type catalytic domain [Stelitano 2013]; the enzyme contains a HD-GYP type catalytic domain responsible for [Stelitano 2013]; physiological function (cyclic di-3',5'-guanylate is a ubiquitous intracellular second messenger, which is crucial for the physiology and pathogenesis of a variety of bacteria, including those of clinical relevance. C-di-GMP regulates complex prokaryotic processes such as virulence, motility and biofilm formation) [Stelitano 2013]
Localisation in Pseudomonas aeruginosa: membrane (inner membrane) [Kuchma 2007]; cell pole restriction of protein to a single pole requires intact GGDEF and EAL domains [Kazmierczak 2006]
Post-translational modification in Pseudomonas aeruginosa: phosphoprotein (the REC domain of PA4781 cannot be allosterically activated by phosphorylation in the Escherichia coli background, the REC domain at the N-terminus of the protein is responsible for the phosphodiesterase activity of the enzyme. Phosphorylated and non-phosphorylated proteins are both dimeric) [Stelitano 2013]
Variants in Pseudomonas aeruginosa: deletion of gene PA4367 results in severe defect in swarming motility and a hyperbiofilm phenotype. Mutant exhibits increased cellular pools of cyclic di-3,5-guanylate, increased synthesis of a polysaccharide produced by the pel locus and decreased flagellar reversals. GGDQF and EAL domains of BifA are both required for complementation of the mutant [Kuchma 2007]; D347A mutant is indistinguishable from enzyme null mutant. Loss of twitching activity and PO4 phage sensitivity, mutant fails to assemble surface pili [Kazmierczak 2006]; E475A mutant is indistinguishable from enzyme null mutant. Loss of twitching activity and PO4 phage sensitivity, mutant fails to assemble surface pili [Kazmierczak 2006]; G346A mutant is indistinguishable from enzyme null mutant. Loss of twitching activity and PO4 phage sensitivity, mutant fails to assemble surface pili [Kazmierczak 2006]; L477A mutant is indistinguishable from enzyme null mutant. Loss of twitching activity and PO4 phage sensitivity, mutant fails to assemble surface pili [Kazmierczak 2006]; deletion of either the GGDEF or the EAL domain results in a phenotype indistinguishable from enzyme deletion mutant. Deletion of the amino-terminal REC domain containing a putative polar localization signal results in a protein that still supports intermediate levels of pilus assembly and function, but is no longer localized to the bacterial pole. Enzyme deletion mutant is as virulent as wild-type in a murine model of acute pneumonia [Kazmierczak 2006]; V476A mutant is indistinguishable from enzyme null mutant. Loss of twitching activity and PO4 phage sensitivity, mutant fails to assemble surface pili [Kazmierczak 2006]; D295A (inactive) [Rao 2008]; D295A (site-directed mutagenesis, inactive mutant) [Rao 2008]; D296A (site-directed mutagenesis, the mutant shows a 33.5fold reduced kcat and increased Km compared to the wild-type enzyme) [Rao 2008]; D296A (the mutant shows 33.5fold reduction in turnover number) [Rao 2008]; D318A (site-directed mutagenesis, the mutant shows a reduced kcat and altered Km compared to the wild-type enzyme) [Rao 2008]; D318A (the mutant shows 8.4fold reduction in turnover number) [Rao 2008]; E175A (inactive) [Rao 2008]; E175A (site-directed mutagenesis, inactive mutant) [Rao 2008]; E265A (inactive) [Rao 2008]; E265A (site-directed mutagenesis, inactive mutant) [Rao 2008]; E268A (inactive) [Rao 2008]; E268A (site-directed mutagenesis, inactive mutant) [Rao 2008]; E268Q (site-directed mutagenesis, the mutant shows a reduced kcat and altered Km compared to the wild-type enzyme) [Rao 2008]
Variants in Pseudomonas aeruginosa: E268Q (the mutant shows 446fold reduction in turnover number) [Rao 2008]; E352A (inactive) [Rao 2008]; E352A (site-directed mutagenesis, inactive mutant) [Rao 2008]; E352C (inactive) [Rao 2008]; E352C (site-directed mutagenesis, inactive mutant) [Rao 2008]; E352D (site-directed mutagenesis, the mutant shows a reduced kcat and altered Km compared to the wild-type enzyme) [Rao 2008]; E352D (the mutant shows 30000fold reduction in turnover number) [Rao 2008]; E352Q (site-directed mutagenesis, the mutant shows a reduced kcat and altered Km compared to the wild-type enzyme) [Rao 2008]; E352Q (the mutant shows 61000fold reduction in turnover number) [Rao 2008]; E355A (site-directed mutagenesis, the mutant shows a 1.3fold reduced kcat and increased Km compared to the wild-type enzyme) [Rao 2008]; E355A (the mutant shows 1.3fold reduction in turnover number) [Rao 2008]; K316A (inactive) [Rao 2008]; K316A (site-directed mutagenesis, inactive mutant) [Rao 2008]; N233A (inactive) [Rao 2008]; N233A (site-directed mutagenesis, inactive mutant) [Rao 2008]; Q161A (site-directed mutagenesis, the mutant shows increased Km compared to the wild-type enzyme) [Rao 2008]; Q161A (the mutant shows 5.1fold reduction in turnover number) [Rao 2008]; Q372A (site-directed mutagenesis, the mutant shows a reduced kcat and altered Km compared to the wild-type enzyme) [Rao 2008]; Q372A (the mutant shows 8.4fold reduction in turnover number) [Rao 2008]; R179A (site-directed mutagenesis, the mutant shows a 29.1fold reduced kcat and increased Km compared to the wild-type enzyme) [Rao 2008]; R179A (the mutant shows 29.1fold reduction in turnover number) [Rao 2008]; T267A (site-directed mutagenesis, the mutant shows a reduced kcat and altered Km compared to the wild-type enzyme) [Rao 2008]; T267A (the mutant shows 13.4fold reduction in turnover number) [Rao 2008]; mutation of Arr leads to suppression of induction of biofilm formation [Gotoh 2008]; D296A (the RocR mutant shows decreased kcat and increased Km compared to the wild type RocR enzyme) [Rao 2009]; D56N (the RocR mutant exhibits a significantly smaller Km value than that of the wild type enzyme) [Rao 2009]; E268A (the RocR mutation reduces the enzyme activity to below the measurable level) [Rao 2009]; E268Q (the RocR mutation causes a 446fold reduction in kcat) [Rao 2009]; E464A (the PA2567 mutant shows increased kcat and Km compared to the wild type enzyme) [Rao 2009]; F297A (the RocR mutant shows decreased kcat and Km compared to the wild type RocR enzyme) [Rao 2009]
Variants in Pseudomonas aeruginosa: F498A (the PA2567 mutation reduces the enzyme activity to below the measurable level) [Rao 2009]; S302A (the RocR mutant shows decreased kcat and increased Km compared to the wild type RocR enzyme) [Rao 2009]; S493A (the PA2567 mutation reduces the enzyme activity to below the measurable level) [Rao 2009]; deletion of the PAS domain or substitution of the key residues implicated in sensing low-oxygen stress abrogates the functionality of RbdA [An 2010]; E314A (site-directed mutagenesis) [Stelitano 2013]; construction of a truncated enzyme version PA4781HD-GYP lacking the REC domain, the recombinant mutant shows highly reduced activity compared to thw wild-type enzyme [Stelitano 2013]
Subunits in Pseudomonas aeruginosa: x * 78000, calculated [Kuchma 2007]; structure modeling and computational docking, overview [Rao 2008]; tetramer (4 * 42837, calculated from amino acid sequence, RocR is mainly a tetramer in solution) [Rao 2008]; dimer (phosphorylated and non-phosphorylated proteins are both dimeric) [Stelitano 2013]; monomer (truncated mutant PA4781HD-GYP protein is mainly a monomer, determined by gel filtration) [Stelitano 2013]
Molecular weight in Pseudomonas aeruginosa: 78000 Da (x * 78000, calculated) [Kuchma 2007]; 42837 Da (4 * 42837, calculated from amino acid sequence, RocR is mainly a tetramer in solution) [Rao 2008]; 176400 Da (calculated from amino acid sequence) [Rao 2008]
pH optimum in Pseudomonas aeruginosa: 8 [Rao 2008]; 8 (assay at) [Rao 2008, Stelitano 2013]; 7.5 (assay at) [An 2010]
pH range in Pseudomonas aeruginosa: 6.2-9.5 (pH profiles of recombinant wild-type and mutant E352Q enzymes) [Rao 2008]
Temperature optimum in Pseudomonas aeruginosa: 23 °C (assay at) [Rao 2008]; 37 °C (assay at) [An 2010]; 30 °C (assay at) [Stelitano 2013]
Cloning in Pseudomonas aeruginosa: expression in Escherichia coli with His-tag [Kuchma 2007]; expressed in Escherichia coli strain BL21 [Rao 2008]; gene PA3947, expression of His-tagged wild-type and mutant enzymes in Escherichia coli strain BL21(DE3) [Rao 2008]; gene rbdA, expression as GST-tagged enzyme in Escherichia coli [An 2010]; commercial synthetic gene PA4108, DNA and amino acid sequence determination and analysis, recombinant overexpression of C- and N-terminally His-tagged enzyme in an endogenous PDE yhjH-lacking Escherichia coli strain and in strain BL21(DE3) [Stelitano 2013]; commercial synthetic gene PA4781, DNA and amino acid sequence determination and analysis, recombinant overexpression of wild-type and mutant C- and N-terminally His-tagged enzymes in an endogenous PDE yhjH-lacking Escherichia coli strain and in strain BL21(DE3), the REC domain of PA4781 cannot be allosterically activated by phosphorylation in the Escherichia coli background [Stelitano 2013]
Purification in Pseudomonas aeruginosa: Ni2+-NTA resin column chromatography [Rao 2008]; recombinant His-tagged wild-type and mutant enzymes from Escherichia coli strain BL21(DE3) by nickel affinity chromatography [Rao 2008]; recombinant GST-tagged enzyme from Escherichia coli by glutathione affinity chromatography [An 2010]; recombinant C- and N-terminally His-tagged enzymes from Escherichia coli strain BL21(DE3) by nickel affinity chromatography and gel filtration [Stelitano 2013]; recombinant wild-type and mutant C- and N-terminally His-tagged enzymes from Escherichia coli strain BL21(DE3) by nickel affinity chromatography and gel filtration [Stelitano 2013]
Organism in Pseudomonas aeruginosa: protein FimX with both GGDEF and EAL domains. FimX is involved in assembly of type IV pili [Kazmierczak 2006]
Natural substrates and products in Escherichia coli: enzyme and cyclic guanylate cyclase YvvD a may be part of a fine-tuning mechanism for regulating the intracellular levels of cyclic diguanylate [Mendez-Ortiz 2007]; enzyme plays a protective role in response to oxidative stress [Rajagopal 2004]; purified YfgF GGDEF-EAL (YfgFGE) and EAL (YfgFE) domains possess cyclic di-GMP-specific phosphodiesterase activity, but lack diguanylate cyclase activity [Lacey 2010]
Substrates and products in Escherichia coli: cyclic di-3',5'-guanylate + H2O -> 5'-phosphoguanylyl(3'-5')guanosine (specific substrate) [Schmidt 2005]; cyclic di-3',5'-guanylate + H2O -> 5'-phosphoguanylyl(3'-5')guanosine [Rajagopal 2004, Lacey 2010]; no substrates: cyclic guanosine monophosphate, cyclic adenosine monophosphate [Rajagopal 2004]
Metals and ions in Escherichia coli: Co2+ (10% of the activity with Mg2+, Mn2+ in presence of Co2+) [Schmidt 2005]; Mg2+ (or Mn2+, absolutely required, with Mn2+ being slightly more efficient) [Schmidt 2005]; Mn2+ (or Mg2+, absolutely required, with Mn2+ being slightly more efficient) [Schmidt 2005]; Mg2+ (required, best at 10 mM for both YfgF GGDEF-EAL (YfgFGE) and EAL (YfgFE) domains) [Lacey 2010]; Mn2+ (required, best at 10 mM for both YfgF GGDEF-EAL (YfgFGE) and EAL (YfgFE) domains) [Lacey 2010]
Inhibitors (-) in Escherichia coli: Ca2+ (strong) [Schmidt 2005]; 5'-phosphoguanylyl-(3'-5')-guanosine (the cyclic di-GMP phosphodiesterase activity of YfgFGE and YfgFE is inhibited by the reaction product) [Lacey 2010]; Ca2+ (inhibits both YfgF GGDEF-EAL (YfgFGE) and EAL (YfgFE) domains) [Lacey 2010]
KM in Escherichia coli: 0.025 mM for cyclic di-3',5'-guanylate (pH 9.4) [Schmidt 2005]
Function in Escherichia coli: malfunction (mutation of yfgF results in altered cell surface properties and enhanced sensitivity when anaerobic cultures are exposed to peroxides) [Lacey 2010]; the catalytically inactive GGDEF domain is required for YfgFGE dimerization and enhanced cyclic di-GMP phosphodiesterase activity in the presence of physiological concentrations of Mg2+ [Lacey 2010]; physiological function (anaerobic cyclic di-GMP phosphodiesterase is involved in remodelling the cell surface of Escherichia coli K-12 and in the response to peroxide shock, with implications for integrating three global regulatory networks, i.e. oxygen regulation, cyclic di-GMP signalling and the oxidative stress response. YfgF does possess diguanylatecyclase and/or phosphodiesterase activities, while purified YfgF GGDEF-EAL (YfgFGE) and EAL (YfgFE) domains possess cyclic di-GMP-specific phosphodiesterase activity, but lack diguanylate cyclase activity) [Lacey 2010]; metabolism (disulfide bond formation in the periplasmic CSS domain by the DsbA/DsbB system reduces phosphodiesterase activity. The free thiol form is enzymatically highly active, and the transmembrane region TM2 promotes dimerization. This form is processed by periplasmic proteases DegP and DegQ, yielding a highly active TM2 + cytoplasmic domain EAL fragment that is slowly removed by further proteolysis) [Herbst 2018]
Expression in Escherichia coli: up-regulated (low growth rates promote yfgF expression) [Lacey 2010]
Source tissue in Escherichia coli: anaerobic expression of yfgF is greatest in stationary phase, and in cultures grown at 28°C [Lacey 2010]
Variants in Escherichia coli: both full-length enzyme and the isolated EAL domain hydrolyze cyclic diguanylate. Hydrolysis of 5-phosphoguanylyl(3-5)guanosine to guanosine monophosphate by isolated domain EAL is very poor [Schmidt 2005]; enzyme disruption mutant renders the cells unable to divide properly. Enzyme gene is co-transcribed with cyclic guanylate cyclase YvvD [Mendez-Ortiz 2007]; disruption in the yfgF gene by linear transformation, phenotype, overview. The mutant is more sensitive to stress than the parent strain [Lacey 2010]; C75A/C106A (mutation promotes catalytic activity) [Herbst 2018]
Subunits in Escherichia coli: monomer (1 * 47000, calculated, 1 * 47000, sedimentation velocity study) [Rajagopal 2004]; dimer (YfgFGE) [Lacey 2010]; monomer (YfgFE, the monomeric EAL domain can be active as phosphodiesterases) [Lacey 2010]
Molecular weight in Escherichia coli: 47000 Da (1 * 47000, calculated, 1 * 47000, sedimentation velocity study) [Rajagopal 2004]; 48000 Da (gel filtration) [Rajagopal 2004]
pH optimum in Escherichia coli: 9.4 [Schmidt 2005]; 7.5 (YfgF GGDEF-EAL (YfgFGE) and EAL (YfgFE) domains) [Lacey 2010]
pH range in Escherichia coli: 10 (slight decrease in activity when raising pH value from 9.4 to 10) [Schmidt 2005]
Temperature optimum in Escherichia coli: 37 °C (assay at) [Lacey 2010]
Crystal structure in Escherichia coli: enzyme does not undergo global changes upon exposure to light. The chromophore environment of full-length enzyme is asymmetric [Rajagopal 2004]
Cloning in Escherichia coli: overexpression with His-tag [Schmidt 2005]; overexpression in Escherichia coli [Rajagopal 2004]; gene yfgF is expressed under anaerobic conditions from a class II FNR, i.e. regulator of fumarate and nitrate reduction-dependent promoter [Lacey 2010]
Purification in Escherichia coli: recombinant His-tagged protein [Schmidt 2005]

Enzyme: EC 3.1.4.52: cyclic-guanylate-specific phosphodiesterase.
Class: Hydrolases > Acting on ester bonds > Phosphoric-diester hydrolases
Synonyms: Arr, BB0374, Bd1817, BifA, BinA, Blrp, BlrP1, blue light-regulated phophodiesterase, BpdA, BpdB, c-di-GMP phosphodiesterase, c-di-GMP-hydrolyzing-phosphodiesterase, c-di-GMP-specific PDE, c-di-GMP-specific phosphodiesterase, CC3396, CD0757, CdgC, CdpA, cyclic di-GMP phosphodiesterase, cyclic di-GMP-specific phosphodiesterase, cyclic nucleotide phosphodiesterase, cyclic-di-GMP phosphodiesterase, diguanylate cyclase/phosphodiesterase, Dos, EAL, EAL domain phosphodiesterase, FimX, GAF/HD-GYP protein, H-NOX-associated cyclic-di-GMP processing enzyme, HaCE, HD-GYP, HD-GYP domain cyclic di-GMP phosphodiesterases, HD-GYP domain cyclic dimeric GMP phosphodiesterase, HD-GYP domain cyclic-di-GMP phosphodiesterase, HD-GYP PDE, HD-GYP phosphodiesterase, MbaA, MtbDGC, MtbPDE, PA2567, PA4108, PA4367, PA4781, PAS-GGDEF-EAL domain-containing protein, PDE, PDE-A, PdeA, PDEA1, PdeB, PdeH, perma_0986, phosphodiesterase A, PmGH, Putative uncharacterized protein, RapA, RavR, RbdA, RocR, RpfG, ScrG, SO0437, VieA, YahA, YcgF, YfgF
Protein in Pseudomonas aeruginosa: strain PA14, gene PA4367 encodes a protein with an EAL domain associated with cyclic di-3'5'-guanylate phosphodiesterase activity, and a DDGEF domain associated with cyclic di-di-3'5'-guanylate cyclase activity [Kuchma 2007]; studied in [Kazmierczak 2006, Rao 2009]; rocR (Q9HX69) (gene PA3947) [Rao 2008]; gene arr [Gotoh 2008]; gene rbdA [An 2010]; PA4781 (Q9HV27), PA4108 (Q9HWS0) (PA4781 (Q9HV27): gene PA4781; PA4108 (Q9HWS0): gene PA4108) [Stelitano 2013]; rocR (Q9HX69) [Zheng 2016]
Names used in Pseudomonas aeruginosa: BifA [Kuchma 2007]; PA4367 [Kuchma 2007]; FimX [Kazmierczak 2006]; c-di-GMP phosphodiesterase [Rao 2008, Gotoh 2008]; cyclic di-GMP-specific phosphodiesterase [Rao 2008, Rao 2009]; PDE-A [Rao 2008]; phosphodiesterase A [Rao 2008]; RocR [Rao 2008, Rao 2009, Zheng 2016]; RocR (the EAL domain of RocR is catalytically active with cyclic di-GMP-specific phosphodiesterase activity) [Rao 2008]; Arr [Gotoh 2008]; c-di-GMP-specific phosphodiesterase [Rao 2009]; PA2567 [Rao 2009]; PDE [Rao 2009]; RbdA [An 2010]; HD-GYP PDE [Stelitano 2013]; PA4108 [Stelitano 2013]; PA4781 [Stelitano 2013]; PA3947 [Zheng 2016]
Protein in Escherichia coli: isoform YahA [Schmidt 2005]; studied in [Mendez-Ortiz 2007]; enzyme Blrp undergoes a reversible photocycle upon exposure to light [Rajagopal 2004]; gene yfgF [Lacey 2010]; pdeC (P32701) [Herbst 2018]
Names used in Escherichia coli: YahA [Schmidt 2005]; Dos [Mendez-Ortiz 2007]; Blrp [Rajagopal 2004]; blue light-regulated phophodiesterase [Rajagopal 2004]; YcgF [Rajagopal 2004]; YfgF [Lacey 2010]; PdeC [Herbst 2018]

References:
[Schmidt 2005] Schmidt, A.J.; Ryjenkov, D.A.; Gomelsky, M. The ubiquitous protein domain EAL is a cyclic diguanylate-specific phosphodiesterase: enzymatically active and inactive EAL domains (2005), J. Bacteriol., 187, 4774-4781.
[Kuchma 2007] Kuchma, S.L.; Brothers, K.M.; Merritt, J.H.; Liberati, N.T.; Ausubel, F.M.; O'Toole, G.A. BifA, a cyclic-Di-GMP phosphodiesterase, inversely regulates biofilm formation and swarming motility by Pseudomonas aeruginosa PA14 (2007), J. Bacteriol., 189, 8165-8178.
[Mendez-Ortiz 2007] Mendez-Ortiz, M.M.; Hyodo, M.; Hayakawa, Y.; Membrillo-Hernandez, J. Genome-wide transcriptional profile of Escherichia coli in response to high levels of the second messenger 3', 5'-cyclic diguanylic acid. [Erratum to document cited in CA144:426702] (2007), J. Biol. Chem., 282, 22248.
[Kazmierczak 2006] Kazmierczak, B.I.; Lebron, M.B.; Murray, T.S. Analysis of FimX, a phosphodiesterase that governs twitching motility in Pseudomonas aeruginosa (2006), Mol. Microbiol., 60, 1026-1043.
[Rajagopal 2004] Rajagopal, S.; Key, J.M.; Purcell, E.B.; Boerema, D.J.; Moffat, K. Purification and initial characterization of a putative blue light-regulated phosphodiesterase from Escherichia coli (2004), Photochem. Photobiol., 80, 542-547.
[Rao 2008] Rao, F.; Yang, Y.; Qi, Y.; Liang, Z.X. Catalytic Mechanism of c-di-GMP specific phosphodiesterase: a study of the EAL domain-containing RocR from Pseudomonas aeruginosa (2008), J. Bacteriol., 190, 3622-3631.
[Gotoh 2008] Gotoh, H.; Zhang, Y.; Dallo, S.F.; Hong, S.; Kasaraneni, N.; Weitao, T. Pseudomonas aeruginosa, under DNA replication inhibition, tends to form biofilms via Arr (2008), Res. Microbiol., 159, 294-302.
[Rao 2009] Rao, F.; Qi, Y.; Chong, H.S.; Kotaka, M.; Li, B.; Li, J.; Lescar, J.; Tang, K.; Liang, Z.X. The functional role of a conserved loop in EAL domain-based cyclic di-GMP-specific phosphodiesterase (2009), J. Bacteriol., 191, 4722-4731.
[An 2010] An, S.; Wu, J.; Zhang, L.H. Modulation of Pseudomonas aeruginosa biofilm dispersal by a cyclic-di-GMP phosphodiesterase with a putative hypoxia-sensing domain (2010), Appl. Environ. Microbiol., 76, 8160-8173.
[Lacey 2010] Lacey, M.M.; Partridge, J.D.; Green, J. Escherichia coli K-12 YfgF is an anaerobic cyclic di-GMP phosphodiesterase with roles in cell surface remodelling and the oxidative stress response (2010), Microbiology, 156, 2873-2886.
[Stelitano 2013] Stelitano, V.; Giardina, G.; Paiardini, A.; Castiglione, N.; Cutruzzola, F.; Rinaldo, S. C-di-GMP hydrolysis by Pseudomonas aeruginosa HD-GYP phosphodiesterases: analysis of the reaction mechanism and novel roles for pGpG (2013), PLoS ONE, 8, e74920.
[Zheng 2016] Zheng, Y.; Tsuji, G.; Opoku-Temeng, C.; Sintim, H.O. Inhibition of P. aeruginosa c-di-GMP phosphodiesterase RocR and swarming motility by a benzoisothiazolinone derivative (2016), Chem. Sci., 7, 6238-6244 .
[Herbst 2018] Herbst, S.; Lorkowski, M.; Sarenko, O.; Nguyen, T.; Jaenicke, T.; Hengge, R. Transmembrane redox control and proteolysis of PdeC, a novel type of c-di-GMP phosphodiesterase (2018), EMBO J., 37, e97825 .